Causal activity model. Organism: Homo sapiens.

1. ubiquitin protein ligase activity, enabled by BIRC2 [direct assay: PMID 21931591]
   input: RIPK1 [PMID 21931591]
   occurs in: cytoplasm [PMID 18239673]
   part of: protein K63-linked ubiquitination (part of positive regulation of canonical NF-kappaB signal transduction) [PMID 21931591]
   provides input for step 2 (ZDHHC5 protein-cysteine S-palmitoyltransferase activity) [sequence similarity: GO_REF:0000024]
2. protein-cysteine S-palmitoyltransferase activity, enabled by ZDHHC5 [sequence similarity: GO_REF:0000024]
   input: RIPK1 [GO_REF:0000024]
   part of: positive regulation of programmed cell death [GO_REF:0000024]
   directly positively regulates (+) step 3 (RIPK1 protein serine/threonine kinase activity) [sequence similarity: GO_REF:0000024]
3. protein serine/threonine kinase activity, enabled by RIPK1 [direct assay: PMID 22817896]
   input: RIPK3 [PMID 22817896]
   occurs in: cytoplasm [GO_REF:0000024]
   part of: necroptotic signaling pathway [PMID 22817896]
   directly positively regulates (+) step 4 (RIPK3 protein serine/threonine kinase activity) [direct assay: PMID 22817896]
4. protein serine/threonine kinase activity, enabled by RIPK3 [direct assay: PMID 37884510]
   input: MLKL [PMID 37884510]
   occurs in: cytosol [PMID 22265413]
   part of: necroptotic signaling pathway [PMID 37884510]
   directly positively regulates (+) step 5 (MLKL wide pore channel activity) [direct assay: PMID 37884510]
5. wide pore channel activity, enabled by MLKL [direct assay: PMID 24703947]
   occurs in: plasma membrane [PMID 24703947]
   part of: execution phase of necroptosis [PMID 24703947]
   is causally upstream of, positive effect (+) step 7 (SIGLEC12 membrane destabilizing activity) [direct assay: PMID 41225007]
6. serine-type endopeptidase activity, enabled by TMPRSS4 [direct assay: PMID 41225007]
   input: SIGLEC12 [PMID 41225007]
   part of: protein maturation (part of positive regulation of necroptotic process) [PMID 41225007]
   directly positively regulates (+) step 7 (SIGLEC12 membrane destabilizing activity) [direct assay: PMID 41225007]
7. membrane destabilizing activity, enabled by SIGLEC12 [direct assay: PMID 41225007]
   occurs in: plasma membrane [PMID 41225007]
   part of: execution phase of necroptosis [PMID 41225007]

Gene products: BIRC2, MLKL, RIPK1, RIPK3, SIGLEC12, TMPRSS4, ZDHHC5

Model: RIPK1 palmitoylation by ZDHHC5 facilitates the formation of cell death-inducing complexes, leading to necroptosis (Human).